Peptide-Based Vaccines in Clinical Phases and New Potential Therapeutic Targets as a New Approach for Breast Cancer: A Review
Peptide-Based Vaccines in Clinical Phases and New Potential Therapeutic Targets as a New Approach for Breast Cancer: A Review. María Lilia Nicolás-Morales, et al. Vaccines (Basel). 2022 Aug;10(8):1249. PMC9416350, F2

Immunological mechanism of action of the peptide-based vaccines. After its administration, the peptides will be recognized by innate immune cells that promote the activation of the adaptive immune response (cellular and humoral). Released antibodies can promote the destruction of tumoral cells by ADCC, CDC, ADCP, signaling inhibition, and complement activation (classical pathway), whereas cytotoxic T cells can promote apoptosis of cancer cells by releasing perforins and granzymes or by interacting with Fas/FasL. APC: antigen-presenting cell; MHC-I: major histocompatibility complex type I; MHC-II: major histocompatibility complex type II; Th1: T helper 1; Th2: T helper 2; ADCC: antibody-dependent cellular cytotoxicity; CDC: complement-dependent cytotoxicity; ADCP: antibody-dependent cellular phagocytosis. Image created in Biorender (https://biorender.com/ accessed on 2 July 2022).

Possible Homo sapiens genes, matched automatically to the figure's text: CD28, CD80, CD4, CCL4, CCL3, CXCL9, CXCL10, CXCL11
Possible Mus musculus genes, matched automatically to the figure's text: Cd28, Cd80, Cd4, Ccl4, Ccl3, Cxcl9, Cxcl10, Cxcl11, Fasl, Fas
